MNXR182172: caffeine:ubiquinone oxidoreductase

Reaction: ubiquinol-10 (MNXM1108515) + 1,3,7-Trimethyluric acid (MNXM1368926) = ubiquinone-10 (MNXM1364539) + caffeine (MNXM680) + H2O (WATER)
Mass and charge balanced.
EC numbers: 1.17.5.2 (caffeine dehydrogenase)

The same reaction in each source database:
- ModelSEED rxn37084 (caffeine:ubiquinone oxidoreductase; RXN-11523.c.metaexp.CPD-9958_UBIQUINONE-10; caffeine dehydrogenase): H2O + Caffeine + Ubidecarenone = 1,3,7-Trimethyluric acid + ubiquinol(10)
